Pathway: phospholipid metabolism
Organism: Bacillus cereus (strain G9842)

Class: Lipid metabolism

Member: Phosphate acyltransferase, gene plsX (BCG9842_B1291), UniProt B7IUL2, EC 2.3.1.274
  a fatty acyl-[ACP] + phosphate = an acyl phosphate + holo-[ACP] [RHEA:42292]
  Location: Cytoplasm
  Evidence for the pathway: by sequence model
Member: Glycerol-3-phosphate acyltransferase, gene plsY (BCG9842_B1603), UniProt B7IRQ1, EC 2.3.1.275
  an acyl phosphate + sn-glycerol 3-phosphate = a 1-acyl-sn-glycero-3-phosphate + phosphate [RHEA:34075]
  Location: Cell membrane; Multi-pass membrane protein
  Evidence for the pathway: by sequence model
